CDA (cytidine deaminase)
Homo sapiens, OmniPath curated transcription factor targets

Targets, with the resources that list them (1):
- MEF2A (myocyte enhancer factor 2A): KEGG
